MoErv29 promotes apoplastic effector secretion contributing to virulence of the rice blast fungus Magnaporthe oryzae
MoErv29 promotes apoplastic effector secretion contributing to virulence of the rice blast fungus Magnaporthe oryzae . Bin Qian, et al. New Phytol. 2022 Feb;233(3):1289-1302. PMC8738142, F10

A working model of the MoErv29‐mediated secretion pathway in Magnaporthe oryzae. (a) MoErv29 functions as a coat protein complex II (COPII) cargo receptor that binds to the amino‐terminal tripeptide motifs of effector proteins (after removal of signal peptide sequences) with different affinities, enabling prioritisation of their exit from the endoplasmic reticulum (ER). The optimal contribution of that residue to binding affinity was a proline in the number 2 position and a hydrophobic residue in positions 1 (amino terminus) and 3. High‐affinity occurred when matches were found in all three positions, while modest affinity was found when two positions matched, and low‐affinity was found when only one position matched. (b) During infection, M. oryzae secretes large numbers of effector proteins to manipulate plant immunity. The apoplastic effectors are secreted through a conventional process via the ER‐to‐Golgi pathway. Here, MoErv29 functions as a COPII cargo receptor that binds to the amino‐terminal tripeptide motifs of effector proteins with different affinities. The secreted process is regulated by the unfolded protein response (UPR) pathway transcription activator MoHac1 that controls the expression level of MoErv29. ROS, reactive oxygen species.
